Regulated operon: ackA
Organism: Bacillus subtilis 168
Source: DBTBS 4.1

Genes
Genes Synonyms Direction Genome position Function COG ID
ackA
- 3015111..3016298 COG0282C

Operon evidence: Genome analysis
Reference: Grundy FJ, et al. (1993)

Promoters

Binding factor Regulation Location Absolute position Binding seq.(cis-element) Experimental evidence
CcpA Positive -124:-110 3016499..3016513 TGTAAGCGTTCATCA Grundy FJ, et al. (1993): DB DP
CcpA Positive -74:-41 3016430..3016463 GACTTCTTATTGTAAGCGTTATCAATACGCAAGT Grundy FJ, et al. (1993): DB DP
SigA Promoter -44:+6 3016385..3016434 CAAGTTGACTTGAAAAGCCGACATGACAATGTTTAAATGGAAAAGTCAGA Grundy FJ, et al. (1993): PE

Terminator

Terminator sequence Absolute position Position from stop codon Free energy [kcal/mol] Downstream of
TGAAAGCACATTCTCTTGAATGTGCTTTTTTGTTGATGCA
     >>>>>>>>    <<<<<<<<
3015080..3015099
12..31
-12.5
ackA
